Compound: Rumenic acid
KEGG compound C04056
Also called: 9-cis,11-trans-Octadecadienoate; (9Z,11E)-Octadecadienoic acid

## Properties
  Formula: C18H32O2
  Exact mass: 280.2402
  Mol weight: 280.44

## Reactions
  Linoleate <=> Rumenic acid (R03627, EC 5.2.1.5)

## Pathways
  Linoleic acid metabolism (map00591)

## Classification
  Lipids > FA  Fatty acyls > FA01 Fatty Acids and Conjugates > FA0103 Unsaturated fatty acids > Polyunsaturated fatty acids

## Cross-references
  CAS: 2540-56-9
  PubChem: 6756
  ChEBI: 32798
  LIPIDMAPS: LMFA01030118
  NIKKAJI: J604.211B
